Phospholipid metabolism in Staphylococcus aureus (strain USA300)

Class: Lipid metabolism

Member: Phosphate acyltransferase, gene plsX (SAUSA300_1122), UniProt Q2FHK9, EC 2.3.1.274
  a fatty acyl-[ACP] + phosphate = an acyl phosphate + holo-[ACP] [RHEA:42292]
  Location: Cytoplasm
  Evidence for the pathway: by sequence model
Member: Glycerol-3-phosphate acyltransferase, gene plsY (SAUSA300_1249), UniProt Q2FH82, EC 2.3.1.275
  an acyl phosphate + sn-glycerol 3-phosphate = a 1-acyl-sn-glycero-3-phosphate + phosphate [RHEA:34075]
  Location: Cell membrane; Multi-pass membrane protein
  Evidence for the pathway: by sequence model
